Curated chemical-gene interactions, Comparative Toxicogenomics Database
Organism: Homo sapiens

Interactions in context:
- brucine promotes the reaction [the compound binds to CHRM1 protein] (PMID 9224827)
- CHRM1 protein binds to the compound (PMID 9224827)
- CHRM2 protein binds to the compound (PMID 9224827)
- eburnamonine promotes the reaction [the compound binds to CHRM2 protein] (PMID 9224827)
- brucine promotes the reaction [the compound binds to CHRM3 protein] (PMID 9224827)
- CHRM3 protein binds to the compound (PMID 9224827)
- brucine promotes the reaction [the compound binds to CHRM4 protein] (PMID 9224827)
- CHRM4 protein binds to the compound (PMID 9224827)

Compound: Bethanechol (MeSH D018723)
